Organisms with evidence: not recorded in this copy
Source: MetaCyc

Reaction steps:
1. cyanidin-3-O-β-D-glucoside + 1-O-malyl-β-D-glucose => cyanidin 3-O-(6"-O-malyl-β-D-glucoside) + D-glucopyranose (EC 2.3.1.-)
   enzyme: cyanidin 3-O-glucoside-6"-O-malyltransferase, gene not recorded (protein anthocyanidin 3-O-glucoside-6"-O-malyltransferase)
2. pelargonidin-3-O-β-D-glucoside + 1-O-malyl-β-D-glucose => pelargonidin 3-O-(6"-O-malyl-β-D-glucoside) + D-glucopyranose (EC 2.3.1.-)
   enzyme: pelargonidin 3-O-glucoside-6"-O-malyltransferase, gene not recorded (protein anthocyanidin 3-O-glucoside-6"-O-malyltransferase)
3. delphinidin-3-O-β-D-glucoside + 1-O-malyl-β-D-glucose => delphinidin 3-O-(6"-O-malyl-β-D-glucoside) + D-glucopyranose (EC 2.3.1.-)
   enzyme: delphinidin 3-O-glucoside-6"-O-malyltransferase, gene not recorded (protein anthocyanidin 3-O-glucoside-6"-O-malyltransferase)

Pathway name: anthocyanidin 3-malylglucoside biosynthesis (acyl-glucose dependent)

Identifier: PWY-7261
Pathway class: Anthocyanin Biosynthesis; Glycosylation; Metabolic Clusters
Linked pathways: delphinidin-3-O-β-D-glucoside -> delphinidin diglucoside biosynthesis (acyl-glucose dependent); pelargonidin-3-O-β-D-glucoside -> pelargonidin diglucoside biosynthesis (acyl-glucose dependent); cyanidin-3-O-β-D-glucoside -> cyanidin diglucoside biosynthesis (acyl-glucose dependent)
Expected taxonomic range: Magnoliopsida
Expected taxonomic range: Magnoliopsida
